Possible scenarios for coupling between Stim1 and Orai1 in SOC activation
New developments in the signaling mechanisms of the store-operated calcium entry pathway. Marie Potier, et al. Pflugers Arch. ;457(2):405-415. PMC2585609, F2

Possible scenarios for coupling between Stim1 and Orai1 in SOC activation. a Activation of membrane receptors causes IP3-mediated store depletion followed by Stim1 reorganization into puncta. The decrease in luminal ER Ca2+ causes dissociation of bound Ca2+ from the low affinity EF-hand in the N-terminus of Stim1. This Ca2+ dissociation causes Stim1 molecules to aggregate (puncta formation) and to diffuse into regions of ER in close proximity with the plasma membrane (PM) within 10–25 nm. b Stim1 oligomers then interact functionally with Orai1 channels in the PM. Three coupling models are proposed: (i) a model involving direct protein–protein interaction between the C-terminal domain of Stim1 in the ER and the C-terminal region of Orai1 in the PM. (ii) An alternative physical coupling model in which the Stim1–Orai1 interaction is mediated via accessory membrane and/or cytoplasmic proteins, either constitutively present or recruited to the tight spaces of ER–PM junctions upon store depletion. (iii) A coupling model involving a diffusible calcium influx factor (CIF) produced or released within the ER–PM junctions to activate Orai1
